SBML model, repository ICB-DCM/solverstudy: levchenko2

Organism: Xenopus laevis

Compartments: Cytoplasm (size 1) GO:0005737

Species
- Empty Scaffold: symbol C1; initial 0
- Scaffold bound to MAPKK: symbol C2; initial 0
- Scaffold bound to MAPKK**: symbol C3; initial 0
- Scaffold bound to MAPK: symbol C4; initial 0
- Scaffold bound to MAPK**: symbol C5; initial 0
- Scaffold bound to MAPK & MAPKK: symbol C6; initial 0
- Scaffold bound to MAPK & MAPKK**: symbol C7; initial 0
- Scaffold bound to MAPK** & MAPKK**: symbol C8; initial 0
- Scaffold bound to MAPK** & MAPKK: symbol C9; initial 0
- MAPK: initial 0; UniProt P26696 mapk1
- MAPK_MEK-PP: symbol MAPKMEKpp; initial 0; UniProt P26696 mapk1; UniProt Q05116 map2k1
- MAPK phosphatase: symbol MAPKPH; initial 0.3; UniProt Q90W58 dusp1-b
- MAPK-P: symbol MAPKp; initial 0; UniProt P26696 mapk1
- MAPK-P_MAPKPase: symbol MAPKpMAPKPH; initial 0; UniProt P26696 mapk1; UniProt Q90W58 dusp1-b
- MAPK-P_MEK-PP: symbol MAPKpMEKpp; initial 0; UniProt Q05116 map2k1; UniProt P26696 mapk1
- MAPK-PP: symbol MAPKpp; initial 0; UniProt P26696 mapk1
- MAPK-PP_MAPKPase: symbol MAPKppMAPKPH; initial 0; UniProt P26696 mapk1; UniProt Q90W58 dusp1-b
- MEK: initial 0; UniProt Q05116 map2k1
- MEK phosphatase: symbol MEKPH; initial 0.2
- MEK_RAF-P: symbol MEKRAFp; initial 0; UniProt P09560 raf1; UniProt Q05116 map2k1
- MEK-P: symbol MEKp; initial 0; UniProt Q05116 map2k1
- MEK-P_MEKPase: symbol MEKpMEKPH; initial 0; UniProt Q05116 map2k1
- MEK-P_RAF-P: symbol MEKpRAFp; initial 0; UniProt P09560 raf1; UniProt Q05116 map2k1
- MEK-PP: symbol MEKpp; initial 0; UniProt Q05116 map2k1
- MEK-PP_MEKPase: symbol MEKppMEKPH; initial 0; UniProt Q05116 map2k1
- RAF: initial 0.3; UniProt P09560 raf1
- RAFK: initial 0.2; InterPro IPR003577
- RAF phosphatase: symbol RAFPH; initial 0.3
- RAF_RAFK: symbol RAFRAFK; initial 0; UniProt P09560 raf1; InterPro IPR003577
- RAF-P: symbol RAFp; initial 0; UniProt P09560 raf1
- RAF-P_RAFPase: symbol RAFpRAFPH; initial 0; UniProt P09560 raf1

Reactions
1. binding of RAF and RAFK: RAF + RAFK => RAF_RAFK
   rate = a1 * RAF * RAFK
   with a1 = 1
   Reactome REACT_996, GO:0031435
2. binding of MEK-P and MEK phosphatase: MEK-P + MEK phosphatase => MEK-P_MEKPase
   rate = a4 * MEKp * MEKPH
   with a4 = 10
   GO:0031434
3. dissociation of MEK-P_MEKPase: MEK-P_MEKPase => MEK-P + MEK phosphatase
   rate = d4 * MEKpMEKPH
   with d4 = 0.8
   GO:0043241
4. dephosphorylation of MEK-P: MEK-P_MEKPase => MEK + MEK phosphatase
   rate = k4 * MEKpMEKPH
   with k4 = 0.1
   EC 3.1.3.16, GO:0006470
5. binding of MEK-P and RAF-P: MEK-P + RAF-P => MEK-P_RAF-P
   rate = a5 * MEKp * RAFp
   with a5 = 3.3
   Reactome REACT_143, GO:0031435, GO:0031434
6. dissociation of MEK-P_RAF-P: MEK-P_RAF-P => MEK-P + RAF-P
   rate = d5 * MEKpRAFp
   with d5 = 0.4
   GO:0043241
7. phosphorylation of MEK-P: MEK-P_RAF-P => MEK-PP + RAF-P
   rate = k5 * MEKpRAFp
   with k5 = 0.1
   Reactome REACT_614, EC 2.7.11.25, GO:0006468, GO:0004709, GO:0000186
8. binding of MEK-PP and MEK phosphatase: MEK phosphatase + MEK-PP => MEK-PP_MEKPase
   rate = a6 * MEKPH * MEKpp
   with a6 = 10
   GO:0031434
9. dissociation of MEK-PP_MEKPase: MEK-PP_MEKPase => MEK phosphatase + MEK-PP
   rate = d6 * MEKppMEKPH
   with d6 = 0.8
   GO:0043241
10. dephosphorylation of MEK-PP: MEK-PP_MEKPase => MEK-P + MEK phosphatase
   rate = k6 * MEKppMEKPH
   with k6 = 0.1
   EC 3.1.3.16, GO:0051389, GO:0006470
11. binding of MAPK and MEK-PP: MAPK + MEK-PP => MAPK_MEK-PP
   rate = a7 * MAPK * MEKpp
   with a7 = 20
   Reactome REACT_495, Reactome REACT_1780, GO:0051019, GO:0031434
12. dissociation of RAF_RAFK: RAF_RAFK => RAF + RAFK
   rate = d1 * RAFRAFK
   with d1 = 0.4
   GO:0043241
13. dissociation of MAPK_MEK-PP: MAPK_MEK-PP => MAPK + MEK-PP
   rate = d7 * MAPKMEKpp
   with d7 = 0.6
   GO:0043241
14. phosphorylation of MAPK: MAPK_MEK-PP => MAPK-P + MEK-PP
   rate = k7 * MAPKMEKpp
   with k7 = 0.1
   Reactome REACT_2247, Reactome REACT_136, EC 2.7.12.2, GO:0006468, GO:0004708
15. binding of MAPK-P and MAPK phosphatase: MAPK-P + MAPK phosphatase => MAPK-P_MAPKPase
   rate = a8 * MAPKp * MAPKPH
   with a8 = 5
   GO:0051019
16. dissociation of MAPK-P_MAPKPase: MAPK-P_MAPKPase => MAPK-P + MAPK phosphatase
   rate = d8 * MAPKpMAPKPH
   with d8 = 0.4
   GO:0043241
17. dephosphorylation of MAPK-P: MAPK-P_MAPKPase => MAPK + MAPK phosphatase
   rate = k8 * MAPKpMAPKPH
   with k8 = 0.1
   EC 3.1.3.16, GO:0006470
18. binding of MAPK-P and MEK-PP: MAPK-P + MEK-PP => MAPK-P_MEK-PP
   rate = a9 * MAPKp * MEKpp
   with a9 = 20
   Reactome REACT_495, Reactome REACT_1780, GO:0051019, GO:0031434
19. dissociation of MAPK-P_MEK-PP: MAPK-P_MEK-PP => MAPK-P + MEK-PP
   rate = d9 * MAPKpMEKpp
   with d9 = 0.6
   GO:0043241
20. phosphorylation of MAPK-P: MAPK-P_MEK-PP => MAPK-PP + MEK-PP
   rate = k9 * MAPKpMEKpp
   with k9 = 0.1
   EC 2.7.12.2, GO:0000187, GO:0006468, GO:0004708, Reactome REACT_136, Reactome REACT_2247
21. binding of MAPK-PP and MAPK phosphatase: MAPK phosphatase + MAPK-PP => MAPK-PP_MAPKPase
   rate = a10 * MAPKPH * MAPKpp
   with a10 = 5
   GO:0051019
22. dissociation of MAPK-PP_MAPKPase: MAPK-PP_MAPKPase => MAPK phosphatase + MAPK-PP
   rate = d10 * MAPKppMAPKPH
   with d10 = 0.4
   GO:0043241
23. phosphorylation of RAF: RAF_RAFK => RAFK + RAF-P
   rate = k1 * RAFRAFK
   with k1 = 0.1
   EC 2.7.11.1, GO:0008349, GO:0000185, GO:0006468
24. dephosphorylation of MAPK-PP: MAPK-PP_MAPKPase => MAPK-P + MAPK phosphatase
   rate = k10 * MAPKppMAPKPH
   with k10 = 0.1
   EC 3.1.3.16, GO:0006470, GO:0000188
25. binding of RAF-P and RAF phosphatase: RAF-P + RAF phosphatase => RAF-P_RAFPase
   rate = a2 * RAFp * RAFPH
   with a2 = 0.5
   GO:0031435
26. dissociation of RAF-P_RAFPase: RAF-P_RAFPase => RAF-P + RAF phosphatase
   rate = d2 * RAFpRAFPH
   with d2 = 0.5
   GO:0043241
27. dephosphorylation of RAF-P: RAF-P_RAFPase => RAF + RAF phosphatase
   rate = k2 * RAFpRAFPH
   with k2 = 0.1
   EC 3.1.3.16, GO:0051390, GO:0006470
28. binding of MEK and RAF-P: MEK + RAF-P => MEK_RAF-P
   rate = a3 * MEK * RAFp
   with a3 = 3.3
   Reactome REACT_143, GO:0031434, GO:0031435
29. dissociation of MEK_RAF-P: MEK_RAF-P => MEK + RAF-P
   rate = d3 * MEKRAFp
   with d3 = 0.42
   GO:0043241
30. phosphorylation of MEK: MEK_RAF-P => MEK-P + RAF-P
   rate = k3 * MEKRAFp
   with k3 = 0.1
   Reactome REACT_614, EC 2.7.11.25, GO:0004709, GO:0006468
31. v_ENZ_C1_NEG: Empty Scaffold => (nothing)
   modifiers: MAPK (raises the rate), MEK (raises the rate)
   rate = C1 * (on1 * MEK + on2 * MAPK)
32. v_ENZ_C1_POS: (nothing) => Empty Scaffold
   modifiers: Scaffold bound to MAPK** (raises the rate), Scaffold bound to MAPK (raises the rate), Scaffold bound to MAPKK** (raises the rate), Scaffold bound to MAPKK (raises the rate)
   rate = of1 * C2 + of2 * C4 + of3 * C3 + of4 * C5
33. v_ENZ_C2_NEG: Scaffold bound to MAPKK => (nothing)
   modifiers: RAF-P (raises the rate), MAPK (raises the rate)
   rate = (of1 + on2 * MAPK) * C2 + kr1 * C2 * RAFp
34. v_ENZ_C2_POS: (nothing) => Scaffold bound to MAPKK
   modifiers: Scaffold bound to MAPK** & MAPKK (raises the rate), Scaffold bound to MAPK & MAPKK (raises the rate), MEK (raises the rate), Empty Scaffold (raises the rate)
   rate = on1 * C1 * MEK + of2 * C6 + of4 * C9
35. v_ENZ_C3_NEG: Scaffold bound to MAPKK** => (nothing)
   modifier: MAPK (raises the rate)
   rate = on2 * C3 * MAPK + of3 * C3
36. v_ENZ_C3_POS: (nothing) => Scaffold bound to MAPKK**
   modifiers: RAF-P (raises the rate), Scaffold bound to MAPKK (raises the rate), Scaffold bound to MAPK** & MAPKK** (raises the rate), Scaffold bound to MAPK & MAPKK** (raises the rate)
   rate = of2 * C7 + of4 * C8 + kr1 * C2 * RAFp
37. v_ENZ_C4_NEG: Scaffold bound to MAPK => (nothing)
   modifier: MEK (raises the rate)
   rate = (of2 + on1 * MEK) * C4
38. v_ENZ_C4_POS: (nothing) => Scaffold bound to MAPK
   modifiers: Scaffold bound to MAPK & MAPKK** (raises the rate), Empty Scaffold (raises the rate), MAPK (raises the rate), Scaffold bound to MAPK & MAPKK (raises the rate)
   rate = of1 * C6 + on2 * MAPK * C1 + of3 * C7
39. v_ENZ_C5_NEG: Scaffold bound to MAPK** => (nothing)
   modifier: MEK (raises the rate)
   rate = (on1 * MEK + of4) * C5
40. v_ENZ_C5_POS: (nothing) => Scaffold bound to MAPK**
   modifiers: Scaffold bound to MAPK** & MAPKK** (raises the rate), Scaffold bound to MAPK** & MAPKK (raises the rate)
   rate = of1 * C9 + of3 * C8
41. v_ENZ_C6_NEG: Scaffold bound to MAPK & MAPKK => (nothing)
   modifier: RAF-P (raises the rate)
   rate = (of1 + of2) * C6 + kr1 * C6 * RAFp
42. v_ENZ_C6_POS: (nothing) => Scaffold bound to MAPK & MAPKK
   modifiers: Scaffold bound to MAPKK (raises the rate), Scaffold bound to MAPK (raises the rate), MAPK (raises the rate), MEK (raises the rate)
   rate = on1 * MEK * C4 + on2 * MAPK * C2
43. v_ENZ_C7_NEG: Scaffold bound to MAPK & MAPKK** => (nothing)
   rate = of3 * C7 + kr2 * C7 + of2 * C7
44. v_ENZ_C7_POS: (nothing) => Scaffold bound to MAPK & MAPKK**
   modifiers: RAF-P (raises the rate), Scaffold bound to MAPK & MAPKK (raises the rate), Scaffold bound to MAPKK** (raises the rate), MAPK (raises the rate)
   rate = on2 * MAPK * C3 + kr1 * C6 * RAFp
45. v_ENZ_C8_NEG: Scaffold bound to MAPK** & MAPKK** => (nothing)
   rate = (of3 + of4) * C8
46. v_ENZ_C8_POS: (nothing) => Scaffold bound to MAPK** & MAPKK**
   modifiers: Scaffold bound to MAPK** & MAPKK (raises the rate), RAF-P (raises the rate), Scaffold bound to MAPK & MAPKK** (raises the rate)
   rate = kr2 * C7 + kr1 * RAFp * C9
47. v_ENZ_C9_NEG: Scaffold bound to MAPK** & MAPKK => (nothing)
   modifier: RAF-P (raises the rate)
   rate = (of1 + of4) * C9 + kr1 * RAFp * C9
48. v_ENZ_C9_POS: (nothing) => Scaffold bound to MAPK** & MAPKK
   modifiers: Scaffold bound to MAPK** (raises the rate), MEK (raises the rate)
   rate = on1 * MEK * C5
49. v_ENZ_SCAF_MAPKPP_POS: (nothing) => MAPK-PP
   modifiers: Scaffold bound to MAPK** & MAPKK (raises the rate), Scaffold bound to MAPK** & MAPKK** (raises the rate), Scaffold bound to MAPK** (raises the rate)
   rate = of4 * (C5 + C8 + C9)
50. v_ENZ_SCAF_MAPK_NEG: MAPK => (nothing)
   modifiers: Scaffold bound to MAPKK** (raises the rate), Scaffold bound to MAPKK (raises the rate), Empty Scaffold (raises the rate)
   rate = on2 * MAPK * (C1 + C2 + C3)
51. v_ENZ_SCAF_MAPK_POS: (nothing) => MAPK
   modifiers: Scaffold bound to MAPK & MAPKK** (raises the rate), Scaffold bound to MAPK & MAPKK (raises the rate), Scaffold bound to MAPK (raises the rate)
   rate = of2 * (C4 + C6 + C7)
52. v_ENZ_SCAF_MEKPP_POS: (nothing) => MEK-PP
   modifiers: Scaffold bound to MAPK** & MAPKK** (raises the rate), Scaffold bound to MAPK & MAPKK** (raises the rate), Scaffold bound to MAPKK** (raises the rate)
   rate = of3 * (C3 + C7 + C8)
53. v_ENZ_SCAF_MEK_NEG: MEK => (nothing)
   modifiers: Scaffold bound to MAPK** (raises the rate), Scaffold bound to MAPK (raises the rate), Empty Scaffold (raises the rate), MEK
   rate = on1 * MEK * (C1 + C4 + C5)
54. v_ENZ_SCAF_MEK_POS: (nothing) => MEK
   modifiers: Scaffold bound to MAPK** & MAPKK (raises the rate), Scaffold bound to MAPK & MAPKK (raises the rate), Scaffold bound to MAPKK (raises the rate)
   rate = of1 * (C2 + C6 + C9)

Parameters
initial_value_C1_Fraction = 1; initial_value_C2_Fraction = 0; initial_value_C4_Fraction = 0; initial_value_C6_Fraction = 0; initial_value_MAPK = 0.4; initial_value_MEK = 0.2; initial_value_RAFK = 0.2; initial_value_Total_Scaffold = 0; kr1 = 0.1; kr2 = 0.1; of1 = 0.05; of2 = 0.05
of3 = 0.05; of4 = 0.5; on1 = 10; on2 = 10

Initial assignments
- C6 = initial_value_Total_Scaffold * initial_value_C6_Fraction
- C4 = initial_value_Total_Scaffold * initial_value_C4_Fraction
- C2 = initial_value_Total_Scaffold * initial_value_C2_Fraction
- C1 = initial_value_Total_Scaffold * initial_value_C1_Fraction
- RAFK = initial_value_RAFK
- MEK = initial_value_MEK
- MAPK = initial_value_MAPK